3-deoxy-D-manno-octulosonate biosynthesis in Ralstonia pickettii (strain 12J)

Class: Carbohydrate biosynthesis

Sub-pathway: 3-deoxy-D-manno-octulosonate from D-ribulose 5-phosphate
Step 2 of 3: 2-dehydro-3-deoxyphosphooctonate aldolase, gene kdsA (Rpic_0970), UniProt B2U9C1, EC 2.5.1.55
  D-arabinose 5-phosphate + phosphoenolpyruvate + H2O = 3-deoxy-alpha-D-manno-2-octulosonate-8-phosphate + phosphate [RHEA:14053]
  Location: Cytoplasm
  Evidence for the pathway: by sequence model
